Organism: Escherichia coli K-12
EC: 5.1.1.3

Function
Involved in racemase and epimerase activity, acting on amino acids and derivatives. Provides the (R)-glutamate required for cell wall biosynthesis.

Reactions catalysed
L-Glutamic acid <=> D-Glutamic acid

Enzyme or complex: glutamate racemase (Glutamate racemase, murI, UniProt P22634)